Pathway: ethylene biosynthesis via S-adenosyl-L-methionine
Organism: Pisum sativum (Garden pea) (Lathyrus oleraceus)

Class: Alkene biosynthesis

Sub-pathway: ethylene from S-adenosyl-L-methionine
Step 2 of 2: 1-aminocyclopropane-1-carboxylate oxidase, gene ACO, UniProt P31239, EC 1.14.17.4
  1-aminocyclopropane-1-carboxylate + L-ascorbate + O2 = ethene + L-dehydroascorbate + hydrogen cyanide + CO2 + 2 H2O [RHEA:23640]
  Cofactors: Fe cation
